# mmu-miR-1249-3p

Organism: Mus musculus
Source: miRTarBase
Content: experimentally tested microRNA to target interactions; genes are those of the organism named

Weak evidence from HITS-CLIP, PMID 21258322 (2):
Auts2, Tnfsf10

Weak evidence from HITS-CLIP, PMID 25083871 (2):
- Foxl1 (forkhead box L1)
- Zfp941 (zinc finger protein 941)
